Automatic matches of the figure's words to Homo sapiens gene names (unchecked): PIN1, ARF6

Caption: Regulation of AR development by various hormones and their crosstalk. Auxin controls AR initiation by activating ARF6 and ARF8, leading to downregulation of COI1-mediated JA signalling. GH3.3, GH3.5, and GH3.6 are regulated by ARF6, ARF8, and ARF17. The 3 GH3s control JA homeostasis. JA level controls JA-Ile levels. JA-Ile negatively regulates AR development by activating COI1-dependent signalling. Feedback regulation by DAO1 is activated by JA signalling, which then regulates IAA homeostasis. SA at low concentration promotes AR development, whereas at higher concentrations it inhibits AR development. CK regulates auxin homeostasis by negatively affecting auxin carriers PIN, LAX, and YUCCA1 genes, thereby regulating adventitious rooting through these pathways. In poplar cuttings, CK signalling activates PtARR13, which represses AR formation by promoting the expression of PDR9 and inhibiting the expression of TINY-Like TF. Solid black arrows indicate confirmed pathway. Dotted arrow indicates pathways for which there is little or no evidence. Blue arrow indicates low level of SA and green arrow indicates high level of SA.
Paper: Understanding the Intricate Web of Phytohormone Signalling in Modulating Root System Architecture. Manvi Sharma, et al. Int J Mol Sci. 2021 Jun;22(11):5508. PMC8197090, F4
Pathway figure: Understanding the Intricate Web of Phytohormone Signalling in Modulating Root System Architecture
